Relations of Homo sapiens TTC21A in Comparative Toxicogenomics Database, through Pathway Commons
This database curates links between chemicals and genes. Its gene-to-gene pairs are inferred by rule, often only because both genes are linked to the same chemical, so the cited papers may not show a direct effect.

TTC21A has its expression controlled by IFNA1 [PMID 20370541]; IFNA13 [PMID 20370541]; INS [PMID 28628672]; TGFB1 [PMID 30165855].
TTC21A is affected by 17beta-estradiol [PMID 30165855]; 3-isobutyl-1-methyl-7H-xanthine [PMID 28628672]; 4,4'-sulfonyldiphenol [PMID 28628672]; Cuprizon [PMID 34122009]; N(alpha)-methyl-L-tryptophan [PMID 31054353]; acrylamide [PMID 32763439]; aflatoxin B1 [PMID 27153756]; benzatropine [PMID 34122009]; bisphenol A [PMID 28628672, 29275510, 30816183, 30951980, 31715268]; bisphenol F [PMID 28628672]; dexamethasone [PMID 28628672]; indometacin [PMID 28628672]; perfluorooctanoic acid [PMID 36326898]; silicon dioxide [PMID 25895662]; sunitinib [PMID 31533062]; trichostatin A [PMID 28542535]; zidovudine [PMID 20370541].